A human disease entry

Genes
* TIMM8A (translocase of inner mitochondrial membrane 8A)

This disease is Jensen syndrome.
KEGG disease H01201
Also called: Opticoacoustic nerve atrophy
Category: Inherited metabolic disorder, Mitochondrial disease

Jensen syndrome is X-linked deafness syndromes associated with progressive visual deterioration, dystonia, dementia, and psychiatric abnormalities. Causative mutations were identified within the deafness-dystonia peptide (TIMM8a) gene.

Classification
* Human diseases in ICD-11 classification > 05 Endocrine, nutritional or metabolic diseases > Metabolic disorders > Inborn errors of metabolism > 5C53  Inborn errors of energy metabolism

Comment
* Mohr-Tranebjaerg syndrome [DS:H00989] is also caused by defects in TIMM8A.

Cross-references
* ICD-11: 5C53.2Y
* MeSH: C537568
* OMIM: 311150

References
* Tranebjaerg L et al. Neuronal cell death in the visual cortex is a prominent feature of the X-linked recessive mitochondrial deafness-dystonia syndrome caused by mutations in the TIMM8a gene. Ophthalmic Genet 22:207-23 (2001) doi:10.1076/opge.22.4.207.2220
